Causal activity model. Organism: Saccharomyces cerevisiae S288C.

1. activity of DIF1 [GO_REF:0000015]
   occurs in: cytoplasm [PMID 18838542]
   part of: protein import into nucleus (input RNR2; input RNR4) [PMID 18838542]

Gene products: DIF1, RNR2, RNR4

Model: Dif1 mediates nuclear import of R2 of RNR